MNXR164157: reaction in the MetaNetX namespace

Reaction: H2O2 [side 1] + 2 e(-) [side 2] = 2 H2O [side 1]
Not balanced or not checked. Transport between compartments.
Compounds:
- H2O2 (MNXM732620; chebi:16240), H2O2, charge 0, SMILES [H]OO[H]
- e(-) (MNXM861; chebi:10545)
- H2O (WATER; mnx:WATER), H2O, charge 0, SMILES [H]O[H]

The same reaction in each source database:
- MetaCyc RXN-19019: hydrogen peroxide [outside] + 2 H+ [outside] + 2 E- [inside] => 2 H2O [outside]
